RAPGEF3: innate immunity interactions
Curated in InnateDB. Organism: Homo sapiens.

AP2B1 interacts with RAPGEF3 (physical association). two hybrid, PMID 25416956